MNXR176919: RXN-668.c

Reaction: 2-methylpropanoate (MNXM1137660) + 2-keto-4-pentenoate (MNXM1364413) + H(+) (MNXM1) = 7-Methyl-2-hydroxy-6-oxoocta-2,4-dienoate (MNXM1371580) + H2O (WATER)
Mass and charge balanced.
EC numbers: 3.7.1.-

The same reaction in each source database:
- ModelSEED rxn24185 (RXN-668.c): H2O + 2-Hydroxy-6-oxo-7-methylocta-2,4-dienoate = H+ + Isobutyrate + 2-keto-4-pentenoate
